Nitrate reductase [NADH] (EC 1.7.1.3): catalytic mechanism

This entry represents the NADH dependent nitrate reductase (NR) from plants and fungi, including NIA1 and NIA2 from Arabidopsis. They contain an N-terminal oxidoreductase molybdopterin binding domain and a C-terminal FAD-binding domain. The N-terminal domain is responsible for the reduction of nitrate; the C-terminal domain is responsible for the regeneration of the FAD cofactor. Only the N-terminal domain function is shown here; the C-terminal function can be found in MACiE:862.
Reference protein: Nitrate reductase [NADPH], YNR1 (P49050) of Pichia angusta (Yeast) (Hansenula polymorpha)
Reaction: hydron (CHEBI:15378) + nitrate (CHEBI:17632) + NADPH(4-) (CHEBI:57783) => water (CHEBI:15377) + NADP(3-) (CHEBI:58349) + nitrite (CHEBI:16301)

Catalytic residues:
- Asp269 (Asp271 in PDB 2bii chain B, CATH 3.90.420.10): electrostatic stabiliser, transition state stabiliser
- Asn270 (Asn272 in PDB 2bii chain B, CATH 3.90.420.10): electrostatic stabiliser, transition state stabiliser
- Cys137 (Cys139 in PDB 2bii chain B, CATH 3.90.420.10): metal ligand

Mechanism proposal 1 (rating 3 of 3): This entry represents the mechanism of the N-terminal domain of the protein. In the first step of the reaction (which starts with the oxidized Mo(VI) centre), the Mo is reduced by NAD to Mo(IV). In the next step, the nitrate displaces equatorial hydroxo/water ligand on the molybdenum ion. Upon oxidation of the Mo centre to Mo(VI), the bond between the nitrate oxygen and nitrogen is broken, and nitrite is released.
Step 1. The reaction cycle starts by NADPH reducing the Moco bound molybdenum. One of the molybdenum bound oxygens turns into a hydroxide group.
Step 2. The nitrate then displaces the OH molecule from the coordination sphere of molybdenum.
Step 3. The Mo metal then creates a double bond with the bound nitrate oxygen, releasing nitrite into the solution. This oxidises the Mo back to its (VI) state. The transition state is stabilised by Asp271 and Asn272.
Step 4. The nitrite leaves the coordination sphere and the cofactor is regenerated completing the cycle.
Chemical components: bimolecular nucleophilic substitution, decoordination from a metal ion, intermediate collapse, electron transfer, redox reaction, coordination to a metal ion, overall reactant used, intermediate formation, proton transfer
References: Structural Studies on Corn Nitrate Reductase: Refined Structure of the CytochromebReductase Fragment at 2.5 Å, its ADP Complex and an Active-site Mutant and Modeling of the CytochromebDomain (PMID:7760334); Structural basis of eukaryotic nitrate reduction: crystal structures of the nitrate reductase active site. (PMID:15772287); The effect of the sixth sulfur ligand in the catalytic mechanism of periplasmic nitrate reductase (PMID:19360810)
